Target: LILRB2
Organism: Homo sapiens
Identifier: Q8N423
Protein name: Leukocyte immunoglobulin-like receptor subfamily B member 2

Regulation collected from pathway and interaction resources:
HLA-G (HLA class I histocompatibility antigen, alpha chain G) acts on LILRB2 [CellChatDB, CellPhoneDB, CellTalkDB, Cellinker, DIP, Fantom5, HINT, HPRD, ICELLNET, IntAct, Ramilowski2015, STRING, connectomeDB2020, iTALK; PMID 28484462, 10190906, 12853576, 15670976, 9531263, 17056715, 16455647, 24018270, 24899623]
HLA-A (HLA class I histocompatibility antigen, A alpha chain) acts on LILRB2 [CellTalkDB, Cellinker, Fantom5, HINT, HPRD, InnateDB, Ramilowski2015, STRING, connectomeDB2020, iTALK; PMID 12853576, 9531263, 19124746, 24018270, 27649529, 95]
HLA-B (HLA class I histocompatibility antigen, B alpha chain) acts on LILRB2 [CellTalkDB, Cellinker, Fantom5, HINT, HPRD, IntAct, Ramilowski2015, STRING, connectomeDB2020, iTALK; PMID 12853576, 9531263, 24018270, 27649529, 95]
ANGPTL2 (Angiopoietin-related protein 2) acts on LILRB2 [CellTalkDB, Cellinker, DIP, IntAct, connectomeDB2020; PMID 24899623, 24478758, 22660330, 26056041]
HLA-C (HLA class I histocompatibility antigen, C alpha chain) acts on LILRB2 [CellTalkDB, Cellinker, DIP, Fantom5, HINT, HPRD, ICELLNET, IntAct, Ramilowski2015, connectomeDB2020, iTALK; PMID 12853576, 17056715, 24018270]
B2M (Beta-2-microglobulin) acts on LILRB2 [CellTalkDB, Fantom5, HINT, STRING, iTALK; PMID 32196115, 17056715]
HLA-F (HLA class I histocompatibility antigen, alpha chain F) acts on LILRB2 [CellPhoneDB, HINT, HPRD, ICELLNET, LRdb, connectomeDB2020; PMID 11169396, 24018270]
ANGPTL1 (Angiopoietin-related protein 1) acts on LILRB2 [Cellinker; PMID 24478758]
ANGPTL7 (Angiopoietin-related protein 7) acts on LILRB2 [Cellinker; PMID 24478758]
BTNL8 (Butyrophilin-like protein 8) acts on LILRB2 [Cellinker, Wojtowicz2020; PMID 32822567]
CD1D (Antigen-presenting glycoprotein CD1d) acts on LILRB2 [CellPhoneDB, ICELLNET, InnateDB, LRdb, connectomeDB2020; PMID 19124746]
FCGRT (IgG receptor FcRn large subunit p51) acts on LILRB2 [Cellinker; PMID 32822567]
FSTL5 (Follistatin-related protein 5) acts on LILRB2 [Cellinker, Wojtowicz2020; PMID 32822567]
IL23A (Interleukin-23 subunit alpha) acts on LILRB2 [Cellinker, Wojtowicz2020; PMID 32822567]
INS (Insulin) acts on LILRB2 [CellTalkDB; PMID 32103204]
KIR2DS4 (Killer cell immunoglobulin-like receptor 2DS4) acts on LILRB2 [Cellinker, Wojtowicz2020; PMID 32822567]
MOG (Myelin-oligodendrocyte glycoprotein) acts on LILRB2 [Cellinker; PMID 32822567]
PILRA (Paired immunoglobulin-like type 2 receptor alpha) acts on LILRB2 [Cellinker, Wojtowicz2020; PMID 32822567]
SEMA4A (Semaphorin-4A) acts on LILRB2 [ICELLNET, connectomeDB2020; PMID 29467366]
TNFRSF13C (Tumor necrosis factor receptor superfamily member 13C) acts on LILRB2 [Cellinker, Wojtowicz2020; PMID 32822567]
TRERF1 (Transcriptional-regulating factor 1) represses transcription of LILRB2 [TRRUST, DoRothEA confidence D; PMID 18652845]
Binding partners, no direction known: ANGPTL5 [DIP, IntAct; PMID 22660330, 24899623]; PTPN6 [BioGRID, HPRD, InnateDB; PMID 9531263, 9842885, 12163025]

Intercellular roles and location: adhesion, cell adhesion, cell surface, extracellular, intracellular, plasma membrane, plasma membrane transmembrane, receptor, transmembrane